Organism: Homo sapiens
Assembly: Homohexamer

Components:
- zinc(2+) (CHEBI:29105), 6 copies
- AFG3L2 (Mitochondrial inner membrane m-AAA protease component AFG3L2, UniProt Q9Y4W6), 6 copies

Disease: Spinocerebellar ataxia type 28 (SCA28) is a very rare subtype of type I autosomal dominant cerebellar ataxia (ADCA type I). It is characterized by juvenile onset, slowly progressive cerebellar ataxia due to Purkinje cell degeneration [MONDO:0012450].; Early-onset spastic ataxia-myoclonic epilepsy-neuropathy syndrome is a rare hereditary spastic ataxia disorder characterized by childhood onset of slowly progressive lower limb spastic paraparesis and cerebellar ataxia (with dysarthria, swallowing difficulties, motor degeneration), associated with sensorimotor neuropathy (including muscle weakness and distal amyotrophy in lower extremities) and progressive myoclonic epilepsy. Ocular signs (ptosis, oculomotor apraxia), dysmetria, dysdiadochokinesia, dystonic movements and myoclonus may also be associated [MONDO:0013776].; Inherited disorder characterized by progressive loss of vision secondary to death of the retinal ganglion cell axons that comprise the optic nerve [MONDO:0043878].
EC: 3.4.24.-, 3.6.-.-
Rhea reactions: RHEA:13065
Reactome: R-HSA-8949663
Evidence: biological system reconstruction evidence based on inference from background scientific knowledge used in manual assertion (ECO:0005547)
References: PMID 38012514, PMID 31327635

Complex: m-AAA protease complex, AFG3L2 variant
Complex Portal accession: CPX-10318

ATP-dependent protease embedded in the inner mitochondrial membrane, essential for mitochondrial ribosome assembly, the expression, maturation, and degradation of electron transport chain complexes, and the regulation of calcium homeostasis.

Properties: The complex assembles into two stacked rings with a planar symmetric protease base topped by an asymmetric ATPase spiral.The pore loops of three alternating ATP-bound subunits together connect with the substrate. The ATP-bound hexamer subunits are considered active states. ATP hydrolysis in the lowermost active subunit causes its pore loops to detach from the substrate, and nucleotide exchange enables re-engagement of substrate at the top of the spiral. The sequential ATP hydrolysis cycle drives hand-over-hand translocation of the substrate through the central pore of the hexamer.

Gene Ontology: mitochondrial inner membrane (GO:0005743); ATP-dependent peptidase activity (GO:0004176); m-AAA complex (GO:0005745); mitochondrial protein processing (GO:0034982)